OptFlux repository model iSO783: Cofactor and Prosthetic Group Biosynthesis
Organism: Shewanella oneidensis MR-1
122 reactions and 115 genes.

- Adenosyl cobyrinate diamide + 4 ATP + 4 L Glutamine + 4 H2O => adenosyl cobyric acid + 4 ADP + 4 L Glutamate + 4 H + 4 Phosphate in the cytosol. adenosylcobyric acid synthase, encoded by SO1038.
- 1 Aminopropan 2 ol + adenosyl cobyric acid => Adenosyl cobinamide + H2O in the cytosol. adenosylcobinamide phosphate synthase, encoded by SO1321.
- Adenosyl cobinamide + ATP => Adenosyl cobinamide phosphate + ADP + H in the cytosol. Adenosyl cobinamide kinase, encoded by SO1037.
- Adenosyl cobinamide phosphate + GTP + H => Adenosine GDP cobinamide + Diphosphate in the cytosol. Adenosyl cobainamide GTP transferase (EC 2.7.7.62), encoded by SO1037.
- Adenosine GDP cobinamide + N1 alpha D ribosyl 5 6 dimethylbenzimidazole => Cobamide coenzyme + GMP + H in the cytosol. cobalamin 5 phosphate synthase, encoded by SO1036.
- ATP + Cob I alamin + H2O <=> Cobamide coenzyme + Phosphate + Diphosphate in the cytosol. cob I alamin adenosyltransferase (EC 2.5.1.17), encoded by SO1039.
- ATP + Cobinamide + H2O <=> Adenosyl cobinamide + Phosphate + Diphosphate in the cytosol. Cobinamide adenyltransferase (EC 2.5.1.17), encoded by SO1039.
- ATP + Dihydropteroate + L Glutamate => ADP + 7 8 Dihydrofolate + H + Phosphate in the cytosol. dihydrofolate synthase (EC 6.3.2.12), encoded by SO3067.
- 7 8 Dihydrofolate + H + Nicotinamide adenine dinucleotide phosphate reduced <=> NADP+ + 5 6 7 8 Tetrahydrofolate in the cytosol. dihydrofolate reductase (EC 1.5.1.3), encoded by SO3646.
- ATP + L Cysteine + L Glutamate => ADP + gamma L Glutamyl L cysteine + H + Phosphate in the cytosol. glutamate cysteine ligase (EC 6.3.2.2), encoded by SO3559.
- ATP + gamma L Glutamyl L cysteine + Glycine => ADP + Reduced glutathione + H + Phosphate in the cytosol. glutathione synthase (EC 6.3.2.3), encoded by SO0831.
- 2 Reduced glutathione + NADP+ <=> Oxidized glutathione + H + Nicotinamide adenine dinucleotide phosphate reduced in the cytosol. glutathione disulfide reductase (EC 1.8.1.7), encoded by SO4702.
- L Glutamate + 2 Oxo 3 hydroxy 4 phosphobutanoate <=> 2 Oxoglutarate + O Phospho 4 hydroxy L threonine in the cytosol. O Phospho 4 hydroxy L threonine2 oxoglutarate aminotransferase (EC 2.6.1.52), encoded by SO2410.
- 2 Oxoglutarate + 2 H + Thiamine diphosphate => CO2 + Succinate semialdehyde thiamin diphosphate anion in the cytosol. 2 oxoglutarate decarboxylase (EC 4.1.1.71), encoded by SO4573.
- Isochorismate + Succinate semialdehyde thiamin diphosphate anion => 2 Succinyl 6 hydroxy 2 4 cyclohexadiene 1 carboxylate + H + Pyruvate + Thiamine diphosphate in the cytosol. 2 succinyl 6 hydroxy 2 4 cyclohexadiene 1 carboxylate synthase, encoded by SO4573.
- 2 Succinyl 6 hydroxy 2 4 cyclohexadiene 1 carboxylate => H2O + o Succinylbenzoate in the cytosol. O succinylbenzoate CoA synthase (EC 4.2.1.113), encoded by SO4575.
- ATP + CoA + o Succinylbenzoate => AMP + Diphosphate + O Succinylbenzoyl CoA in the cytosol. o succinylbenzoate CoA ligase (EC 6.2.1.26), encoded by SO4576.
- O Succinylbenzoyl CoA => CoA + 1 4 Dihydroxy 2 naphthoate in the cytosol. naphthoate synthase (EC 4.1.3.36), encoded by SO4739.
- 1 4 Dihydroxy 2 naphthoate + all trans Heptaprenyl diphosphate + NAD+ => 2 Demethylmenaquinone 7 + CO2 + Nicotinamide adenine dinucleotide reduced + Diphosphate in the cytosol. 1 4 dihydroxy 2 naphthoate octaprenyltransferase, encoded by SO1910.
- 2 Demethylmenaquinone 7 + S Adenosyl L methionine => S Adenosyl L homocysteine + H + Menaquinone 7 in the cytosol. S adenosylmethione2 demthylmenaquinone methyltransferase menaquinone 7, encoded by SO4199.
- S Adenosyl L methionine + Menaquinone 7 => S Adenosyl L homocysteine + H + methylmenaquinone 7 in the cytosol. S adenosylmethionemenaquinone methyltransferase methylmenaquinone 7, no gene assigned.
- L Aspartate + methylmenaquinone 7 => H + Iminoaspartate + methymenaquinol 7 in the cytosol. L aspartate oxidase, encoded by SO1341.
- Dihydroxyacetone phosphate + Iminoaspartate => 2 H2O + Phosphate + Quinolinate in the cytosol. quinolinate synthase (EC 2.5.1.72), encoded by SO2342.
- 2 H + 5 Phospho alpha D ribose 1 diphosphate + Quinolinate => CO2 + Nicotinate D ribonucleotide + Diphosphate in the cytosol. nicotinate nucleotide diphosphorylase carboxylating (EC 2.4.2.19), encoded by SO0419.
- Nicotinate D ribonucleotide + Diphosphate <=> H + Nicotinate + 5 Phospho alpha D ribose 1 diphosphate in the cytosol. nicotinate phosphoribosyltransferase (EC 2.4.2.11), encoded by SO1981.
- ATP + H + Nicotinate D ribonucleotide => Deamino NAD + Diphosphate in the cytosol. nicotinate nucleotide adenylyltransferase (EC 2.7.7.18), encoded by SO1171.
- ATP + Deamino NAD + Ammonium => AMP + H + NAD+ + Diphosphate in the cytosol. NAD synthase nh4 (EC 6.3.1.5), encoded by SO2021.
- 5 6 Dimethylbenzimidazole + Nicotinate D ribonucleotide => N1 5 Phospho alpha D ribosyl 5 6 dimethylbenzimidazole + H + Nicotinate in the cytosol. nicotinate nucleotide dimethylbenzimidazole phosphoribosyltransferase (EC 2.4.2.21), encoded by SO1035.
- N1 5 Phospho alpha D ribosyl 5 6 dimethylbenzimidazole + H2O => Phosphate + N1 alpha D ribosyl 5 6 dimethylbenzimidazole in the cytosol. alpha ribazole 5 phosphatase, encoded by SO1031.
- L Aspartate + Menaquinone 7 => H + Iminoaspartate + Menaquinol 7 in the cytosol. L aspartate oxidase, encoded by SO1341.
- Glyceraldehyde 3 phosphate + H + Pyruvate => CO2 + 1 deoxy D xylulose 5 phosphate in the cytosol. 1 deoxy D xylulose 5 phosphate synthase (EC 2.2.1.7), encoded by SO1525.
- 1 deoxy D xylulose 5 phosphate + H + Nicotinamide adenine dinucleotide phosphate reduced <=> 2 C methyl D erythritol 4 phosphate + NADP+ in the cytosol. 1 deoxy D xylulose 5 phosphate reductoisomerase, encoded by SO1635.
- 2 C methyl D erythritol 4 phosphate + CTP + H => 4 cytidine 5 diphospho 2 C methyl D erythritol + Diphosphate in the cytosol. 2 C methyl D erythritol 4 phosphate cytidylyltransferase (EC 2.7.7.60), encoded by SO3438.
- 4 cytidine 5 diphospho 2 C methyl D erythritol + ATP => 2 phospho 4 cytidine 5 diphospho 2 C methyl D erythritol + ADP + H in the cytosol. 4 cytidine 5 diphospho 2 C methyl D erythritol kinase (EC 2.7.1.148), encoded by SO3836.
- 2 phospho 4 cytidine 5 diphospho 2 C methyl D erythritol => 2 C methyl D erythritol 2 4 cyclodiphosphate + CMP in the cytosol. 2 C methyl D erythritol 2 4 cyclodiphosphate synthase (EC 4.6.1.12), encoded by SO3437.
- 2 C methyl D erythritol 2 4 cyclodiphosphate + Nicotinamide adenine dinucleotide reduced => 1 hydroxy 2 methyl 2 E butenyl 4 diphosphate + H2O + NAD+ in the cytosol. 2C methyl D erythritol 2 4 cyclodiphosphate dehydratase, encoded by SO3312.
- H + 1 hydroxy 2 methyl 2 E butenyl 4 diphosphate + Nicotinamide adenine dinucleotide reduced => Dimethylallyl diphosphate + H2O + NAD+ in the cytosol. 1 hydroxy 2 methyl 2 E butenyl 4 diphosphate reductase dmpp (EC 1.17.1.2), encoded by SO3529.
- Dimethylallyl diphosphate + Isopentenyl diphosphate => Geranyl diphosphate + Diphosphate in the cytosol. dimethylallyltranstransferase (EC 2.5.1.1), encoded by SO1526.
- Geranyl diphosphate + Isopentenyl diphosphate => Farnesyl diphosphate + Diphosphate in the cytosol. geranyltranstransferase (EC 2.5.1.10), encoded by SO1526.
- Farnesyl diphosphate + Isopentenyl diphosphate => Geranylgeranyl diphosphate + Diphosphate in the cytosol. farnesyltranstransferase (EC 2.5.1.29), encoded by SO3653.
- Geranylgeranyl diphosphate + Isopentenyl diphosphate => all trans Pentaprenyl diphosphate + Diphosphate in the cytosol. geranylgeranyltranstransferase (EC 2.5.1.81), encoded by SO3653.
- Isopentenyl diphosphate + all trans Pentaprenyl diphosphate => all trans Hexaprenyl diphosphate + Diphosphate in the cytosol. trans pentaprenyltranstransferase (EC 2.5.1.33), encoded by SO3653.
- all trans Hexaprenyl diphosphate + Isopentenyl diphosphate => all trans Heptaprenyl diphosphate + Diphosphate in the cytosol. trans hexaprenyltranstransferase (EC 2.5.1.30), encoded by SO3653.
- all trans Heptaprenyl diphosphate + Isopentenyl diphosphate => all trans Octaprenyl diphosphate + Diphosphate in the cytosol. trans heptaprenyltranstransferase, encoded by SO3653.
- 4 Hydroxybenzoate + all trans Octaprenyl diphosphate => 3 Octaprenyl 4 hydroxybenzoate + Diphosphate in the cytosol. 4 hydroxybenzoate octaprenyltransferase (EC 2.5.1.39), encoded by SO0468.
- 3 Octaprenyl 4 hydroxybenzoate + H => 2 Octaprenylphenol + CO2 in the cytosol. 3 octaprenyl 4 hydroxybenzoate carboxy lyase (EC 4.1.1.98), encoded by SO3804 or SO0506.
- 2 Octaprenylphenol + 0.5 O2 => 2 Octaprenyl 6 hydroxyphenol in the cytosol. 2 Octaprenylphenol hydroxylase, encoded by SO4201.
- 2 Octaprenyl 6 hydroxyphenol + S Adenosyl L methionine => 2 Octaprenyl 6 methoxyphenol + S Adenosyl L homocysteine + H in the cytosol. R04988 (EC 2.1.1.222), encoded by SO2413.
- 2 Octaprenyl 6 methoxyphenol + 0.5 O2 => 2 Octaprenyl 6 methoxy 1 4 benzoquinol in the cytosol. 2 octaprenyl 6 methoxyphenol hydroxylase, encoded by SO0777.
- 2 Octaprenyl 6 methoxy 1 4 benzoquinol + S Adenosyl L methionine => 2 Octaprenyl 3 methyl 6 methoxy 1 4 benzoquinol + S Adenosyl L homocysteine + H in the cytosol. 2 Octaprenyl 6 methoxy benzoquinol methylase (EC 2.1.1.201), encoded by SO4199.
- 2 Octaprenyl 3 methyl 6 methoxy 1 4 benzoquinol + 0.5 O2 => 2 Octaprenyl 3 methyl 5 hydroxy 6 methoxy 1 4 benzoquinol in the cytosol. 2 Octaprenyl 3 methyl 6 methoxy 1 4 benzoquinol hydroxylase, encoded by SO1183.
- 2 Octaprenyl 3 methyl 5 hydroxy 6 methoxy 1 4 benzoquinol + S Adenosyl L methionine => S Adenosyl L homocysteine + H + Ubiquinol 8 in the cytosol. 3 Dimethylubiquinonol 3 methyltransferase (EC 2.1.1.64), encoded by SO2413.
- Farnesyl diphosphate + H2O + Protoheme => H + Heme O + Diphosphate in the cytosol. Heme O synthase (EC 2.5.1.-), encoded by SO4614.
- Farnesyl diphosphate + 8 Isopentenyl diphosphate => 8 Diphosphate + Undecaprenyl diphosphate in the cytosol. Undecaprenyl diphosphate synthase (EC 2.5.1, 2.5.1.31, 2.5.1.), encoded by SO1633.
- H + 1 hydroxy 2 methyl 2 E butenyl 4 diphosphate + Nicotinamide adenine dinucleotide reduced => H2O + Isopentenyl diphosphate + NAD+ in the cytosol. 1 hydroxy 2 methyl 2 E butenyl 4 diphosphate reductase ipdp (EC 1.17.1.2), encoded by SO3529.
- 1 deoxy D xylulose 5 phosphate + NAD+ + O Phospho 4 hydroxy L threonine => CO2 + H + 2 H2O + Nicotinamide adenine dinucleotide reduced + Pyridoxine 5 phosphate + Phosphate in the cytosol. Pyridoxine 5 phosphate synthase, encoded by SO1351 and SO3638.
- O2 + Pyridoxine 5 phosphate <=> H + Hydrogen peroxide + Pyridoxal 5 phosphate in the cytosol. pyridoxine 5 phosphate oxidase (EC 1.4.3.5), encoded by SO2895.
- D Alanine + Pyridoxal 5 phosphate => Pyridoxamine 5 phosphate + Pyruvate in the cytosol. D alanine transaminase, encoded by SO3471.
- H2O + O2 + Pyridoxamine 5 phosphate => Hydrogen peroxide + Ammonium + Pyridoxal 5 phosphate in the cytosol. pyridoxamine phosphate oxidase (EC 1.4.3.5), encoded by SO2895.
- L Alanine + Pyridoxal 5 phosphate => Pyridoxamine 5 phosphate + Pyruvate in the cytosol. alanine transaminase, encoded by SO3471.
- ATP + L Cysteine + 1 deoxy D xylulose 5 phosphate + L Tyrosine => 4 Hydroxy benzyl alcohol + 4 Methyl 5 2 phosphoethyl thiazole + L Alanine + AMP + CO2 + H + H2O + Diphosphate in the cytosol. thiazole phosphate synthesis, encoded by SO2264 and SO2443 and (SO2440 and SO2441) and SO1531 and SO2442.
- 2 Methyl 4 amino 5 hydroxymethylpyrimidine diphosphate + 4 Methyl 5 2 phosphoethyl thiazole + H => Diphosphate + Thiamin monophosphate in the cytosol. thiamine phosphate diphosphorylase (EC 2.5.1.3), encoded by SO2444.
- ATP + Thiamin monophosphate <=> ADP + Thiamine diphosphate in the cytosol. thiamine phosphate kinase (EC 2.7.4.16), encoded by SO3464.
- L Alanine + H + Pimeloyl CoA <=> 8 Amino 7 oxononanoate + CO2 + CoA in the cytosol. 8 amino 7 oxononanoate synthase (EC 2.3.1.47), encoded by SO2739.
- 8 Amino 7 oxononanoate + S Adenosyl L methionine <=> S Adenosyl 4 methylthio 2 oxobutanoate + 7 8 Diaminononanoate in the cytosol. adenosylmethionine 8 amino 7 oxononanoate transaminase (EC 2.6.1.62), encoded by SO2741.
- ATP + CO2 + 7 8 Diaminononanoate <=> ADP + Dethiobiotin + 3 H + Phosphate in the cytosol. dethiobiotin synthase (EC 6.3.3.3), encoded by SO2737.
- L Cysteine + Dethiobiotin <=> L Alanine + Biotin + 2 H in the cytosol. biotin synthase ala L producing, encoded by SO2740.
- Chorismate + L Glutamine => 4 amino 4 deoxychorismate + L Glutamate in the cytosol. 4 amino 4 deoxychorismate synthase (EC 2.6.1.85), encoded by SO0613 and SO2221.
- 4 amino 4 deoxychorismate => 4 Aminobenzoate + H + Pyruvate in the cytosol. 4 aminobenzoate synthase (EC 4.1.3.38), encoded by SO2615 or SO2614.
- 2 Amino 4 hydroxy 6 hydroxymethyl 7 8 dihydropteridine diphosphate + 4 Aminobenzoate => Dihydropteroate + Diphosphate in the cytosol. dihydropteroate synthase (EC 2.5.1.15), encoded by SO1198.
- 5 amino 1 5 phospho D ribosyl imidazole + H2O => 4 Amino 2 methyl 5 phosphomethylpyrimidine + 2 Formate + 4 H in the cytosol. 4 amino 2 methyl 5 phosphomethylpyrimidine synthetase, encoded by SO2445.
- 4 Amino 2 methyl 5 phosphomethylpyrimidine + ATP => 2 Methyl 4 amino 5 hydroxymethylpyrimidine diphosphate + ADP in the cytosol. phosphomethylpyrimidine kinase (EC 2.7.4.7), encoded by SO2444.
- L Aspartate + Ubiquinone 8 => H + Iminoaspartate + Ubiquinol 8 in the cytosol. L aspartate oxidase, encoded by SO1341.
- L Aspartate + Fumarate => H + Iminoaspartate + Succinate in the cytosol. L aspartate oxidase (EC 1.5.99), encoded by SO1341.
- L Aspartate + O2 => H + Hydrogen peroxide + Iminoaspartate in the cytosol. L aspartate oxidase (EC 1.4.3.16), encoded by SO1341.
- Chorismate => 4 Hydroxybenzoate + Pyruvate in the cytosol. chorismate pyruvate lyase (EC 4.1.3.40), encoded by SO0131.
- D Ribulose 5 phosphate => 3 4 dihydroxy 2 butanone 4 phosphate + Formate + H in the cytosol. 3 4 Dihydroxy 2 butanone 4 phosphate (EC 4.1.99.12), encoded by SO3467 or SO0142.
- 4 1 D Ribitylamino 5 aminouracil + 3 4 dihydroxy 2 butanone 4 phosphate => 6 7 Dimethyl 8 1 D ribityl lumazine + 2 H2O + Phosphate in the cytosol. riboflavin synthase (EC 2.5.1.9), encoded by SO2296 and SO3466.
- 2 6 7 Dimethyl 8 1 D ribityl lumazine => 4 1 D Ribitylamino 5 aminouracil + Riboflavin in the cytosol. riboflavin synthase (EC 2.5.1.9), encoded by SO3468.
- Riboflavin => 5 6 Dimethylbenzimidazole + Unknown Product in the cytosol. nicotinate nucleotide dimethylbenzimidazole phosphoribosyltransferase, encoded by SO1035.
- ATP + Riboflavin => ADP + flavin mononucleotide + H in the cytosol. riboflavin kinase (EC 2.7.1.26), encoded by SO3533.
- ATP + flavin mononucleotide + H => FAD + Diphosphate in the cytosol. FMN adenylyltransferase (EC 2.7.7.2), encoded by SO3533.
- flavin mononucleotide + H + Nicotinamide adenine dinucleotide reduced => flavin mononucleotide reduced + NAD+ in the cytosol. FMN reductase NADH dependent (EC 1.5.1.29), encoded by SO0504.
- 6 7 Dihydrobiopterin + H + Nicotinamide adenine dinucleotide reduced <=> NAD+ + Tetrahydrobiopterin in the cytosol. dihydropteridine reductase (EC 1.6.99.7), encoded by SO3715.
- D Erythrose 4 phosphate + H2O + NAD+ <=> 4 Phospho D erythronate + 2 H + Nicotinamide adenine dinucleotide reduced in the cytosol. Erythrose 4 phosphate dehydrogenase (EC 1.2.1.72), encoded by SO0931.
- 4 Phospho D erythronate + NAD+ <=> H + Nicotinamide adenine dinucleotide reduced + 2 Oxo 3 hydroxy 4 phosphobutanoate in the cytosol. Erythronate 4 phosphate 4per dehydrogenase (EC 1.1.1.290), encoded by SO3071.
- L Glutamate 1 semialdehyde => 5 Amino 4 oxopentanoate in the cytosol. glutamate 1 semialdehyde aminotransferase (EC 5.4.3.8), encoded by SO1300.
- 2 5 Amino 4 oxopentanoate => H + 2 H2O + Porphobilinogen in the cytosol. porphobilinogen synthase (EC 4.2.1.24), encoded by SO4208 or SO2587.
- H2O + 4 Porphobilinogen => Hydroxymethylbilane + 4 Ammonium in the cytosol. hydroxymethylbilane synthase (EC 4.3.1.8), encoded by SO4313.
- Hydroxymethylbilane => H2O + Uroporphyrinogen III in the cytosol. uroporphyrinogen III synthase (EC 4.2.1.75), encoded by SO4314.
- 2 S Adenosyl L methionine + Uroporphyrinogen III => 2 S Adenosyl L homocysteine + 2 H + dihydrosirohydrochlorin in the cytosol. uroporphyrinogen methyltransferase (EC 2.1.1.107), encoded by SO4315 or SO3728.
- NAD+ + dihydrosirohydrochlorin => H + Nicotinamide adenine dinucleotide reduced + sirohydrochlorin in the cytosol. sirohydrochlorin dehydrogenase NAD (EC 1.3.1.76), encoded by SO3108.
- Fe2 + sirohydrochlorin => 2 H + Siroheme in the cytosol. sirohydrochlorin ferrochetalase (EC 4.99.1.4), encoded by SO3108.
- 4 H + Uroporphyrinogen III => 4 CO2 + Coproporphyrinogen III in the cytosol. uroporphyrinogen decarboxylase uroporphyrinogen III (EC 4.1.1.37), encoded by SO0435.
- Coproporphyrinogen III + 2 H + O2 => 2 CO2 + 2 H2O + Protoporphyrinogen IX in the cytosol. coproporphyrinogen oxidase (EC 1.3.3.3), encoded by SO0038.
- 1.5 O2 + Protoporphyrinogen IX => 3 H2O + Protoporphyrin in the cytosol. protoporphyrinogen oxidase (EC 1.3.3.4), encoded by SO0027 or SO4316 or SO0025.
- Fe2 + Protoporphyrin => H + Protoheme in the cytosol. Heme B synthesis reaction (EC 4.99.1.1), encoded by SO3348 or SO2019.
- 2 S Adenosyl L methionine + Coproporphyrinogen III + 2 ferrodoxin oxidized form 42 + 2 Nicotinamide adenine dinucleotide phosphate reduced => 2 CO2 + 2 5 Deoxyadenosine + 2 ferrodoxin reduced form 42 + 2 H + 2 L Methionine + 2 NADP+ + Protoporphyrinogen IX in the cytosol. Oxygen Independent coproporphyrinogen III oxidase, encoded by SO4730 or SO4520.
- 5 Deoxyadenosine + H2O => 5 Deoxy D ribose + Adenine in the cytosol. 5 deoxyadenosine nuclosidase, encoded by SO3705 or SO1322.
- GTP + H2O => 2 Amino 4 hydroxy 6 erythro 1 2 3 trihydroxypropyl dihydropteridine triphosphate + Formate + H in the cytosol. GTP cyclohydrolase I (EC 3.5.4.16), encoded by SO4254.
- 2 Amino 4 hydroxy 6 erythro 1 2 3 trihydroxypropyl dihydropteridine triphosphate + H2O => Dihydroneopterin monophosphate + H + Diphosphate in the cytosol. Dihydroneopterin triphosphate pyrophosphatase (EC 3.6.1.67), no gene assigned.
- Dihydroneopterin monophosphate + H2O => 2 Amino 4 hydroxy 6 D erythro 1 2 3 trihydroxypropyl 7 8 dihydropteridine + Phosphate in the cytosol. Dihydroneopterin monophosphate dephosphorylase (EC 3.6.1, 3.6.1.-), no gene assigned.
- 2 Amino 4 hydroxy 6 D erythro 1 2 3 trihydroxypropyl 7 8 dihydropteridine => 2 Amino 4 hydroxy 6 hydroxymethyl 7 8 dihydropteridine + Glycolaldehyde in the cytosol. dihydroneopterin aldolase (EC 4.1.2.25), encoded by SO1291.
- 2 Amino 4 hydroxy 6 hydroxymethyl 7 8 dihydropteridine + ATP => 2 Amino 4 hydroxy 6 hydroxymethyl 7 8 dihydropteridine diphosphate + AMP + H in the cytosol. 2 amino 4 hydroxy 6 hydroxymethyldihydropteridine diphosphokinase (EC 2.7.6.3), encoded by SO0871 or SO1292.
- GTP + 3 H2O => 2 5 Diamino 6 hydroxy 4 5 phosphoribosylamino pyrimidine + Formate + 2 H + Diphosphate in the cytosol. GTP cyclohydrolase II (EC 3.5.4.25), encoded by SO3467 or SO2831.
- 2 5 Diamino 6 hydroxy 4 5 phosphoribosylamino pyrimidine + H + H2O => 5 Amino 6 5 phosphoribosylamino uracil + Ammonium in the cytosol. diaminohydroxyphosphoribosylaminopyrimidine deaminase (EC 3.5.4.26), encoded by SO3469.
- 5 Amino 6 5 phosphoribosylamino uracil + H + Nicotinamide adenine dinucleotide phosphate reduced => 5 Amino 6 5 phosphoribitylamino uracil + NADP+ in the cytosol. 5 amino 6 5 phosphoribosylamino uracil reductase (EC 1.1.1.193), encoded by SO3469.
- 5 Amino 6 5 phosphoribitylamino uracil + H2O => 4 1 D Ribitylamino 5 aminouracil + Phosphate in the cytosol. pyrimidine phosphatase (EC 3.1.3.-, 3.1.3.104), no gene assigned.
- 6R 6 L erythro 1 2 Dihydroxypropyl 5 6 7 8 tetrahydro 4a hydroypterin => 6R 6 L erythro 1 2 Dihydroxypropyl 7 8 dihydro 6H pterin + H2O in the cytosol. 4a hydroxytetrahydrobiopterin dehydratase (EC 4.2.1.96), encoded by SO1667.
- Chorismate => Isochorismate in the cytosol. Isochorismate Synthase, encoded by SO4713.
- 3 Methyl 2 oxobutanoate + H2O + 5 10 Methylenetetrahydrofolate => 2 Dehydropantoate + 5 6 7 8 Tetrahydrofolate in the cytosol. 3 methyl 2 oxobutanoate hydroxymethyltransferase (EC 2.1.2.11), encoded by SO0870.
- 2 Dehydropantoate + H + Nicotinamide adenine dinucleotide phosphate reduced => NADP+ + R Pantoate in the cytosol. 2 dehydropantoate 2 reductase (EC 1.1.1.169), encoded by SO3817 or SO4349.
- beta Alanine + ATP + R Pantoate => AMP + H + R Pantothenate + Diphosphate in the cytosol. pantothenate synthase (EC 6.3.2.1), encoded by SO0869.
- ATP + R Pantothenate => D 4 Phosphopantothenate + ADP + H in the cytosol. pantothenate kinase (EC 2.7.1.33), encoded by SO0215.
- D 4 Phosphopantothenate + CTP + L Cysteine => N R 4 Phosphopantothenoyl L cysteine + CDP + H + Phosphate in the cytosol. phosphopantothenate cysteine ligase (EC 6.3.2.5), encoded by SO4249.
- N R 4 Phosphopantothenoyl L cysteine + H => CO2 + Pantetheine 4 phosphate in the cytosol. phosphopantothenoylcysteine decarboxylase (EC 4.1.1.36), encoded by SO4249.
- ATP + H + Pantetheine 4 phosphate => Dephospho CoA + Diphosphate in the cytosol. pantetheine phosphate adenylyltransferase (EC 2.7.7.3), encoded by SO4684.
- ATP + Dephospho CoA => ADP + CoA + H in the cytosol. dephospho CoA kinase (EC 2.7.1.24), encoded by SO0413.
- ATP + NAD+ => ADP + H + NADP+ in the cytosol. NAD kinase (EC 2.7.1.23), encoded by SO1523 or SO3077.
- ATP + H + NMN => NAD+ + Diphosphate in the cytosol. nicotinamide nucleotide adenylyltransferase (EC 2.7.7.1), encoded by SO1171.
- apoprotein acyl carrier protein RHO + CoA => acyl carrier protein + H + Adenosine 3 5 bisphosphate in the cytosol. acyl carrier protein synthase (EC 2.7.8.7), encoded by SO1352.
- acyl carrier protein + H2O => apoprotein acyl carrier protein RHO + H + Pantetheine 4 phosphate in the cytosol. acyl carrier protein phosphodiesterase (EC 3.1.4.14), encoded by SO3116.

Genes: SO3705, SO1322, SO1037, SO1352, SO3116, SO2615, SO2614, SO1321, SO1038, SO0613, SO2221, SO3471, SO2741, SO4199, SO2445, SO2739, SO3469, SO1341, SO2740, SO1039, SO3836, SO0131, SO1036, SO0038, SO4730, SO4520, SO3467, SO0142, SO2737, SO3646, SO3067, SO1910, SO1291, SO3715, SO1198, SO1526, SO3529, SO2413, SO0413, SO3817, SO4349, SO1635, SO1525, SO0931, SO3348, SO2019, SO3533, SO0504, SO3653, SO1300, SO3559, SO4702, SO0831, SO4254, SO2831, SO0468, SO4614, SO4313, SO0871, SO1292, SO1667, SO4713, SO3312, SO3437, SO3438, SO0870, SO1523, SO3077, SO2021, SO1981, SO1171, SO1035, SO0419, SO4739, SO2410, SO1183, SO0777, SO3804, SO0506, SO4201, SO4573, SO0869, SO2895, SO1351, SO3638, SO3071, SO2444, SO0215, SO4208, SO2587, SO4249, SO0027, SO4316, SO0025, SO4684, SO2342, SO2296, SO3466, SO3468, SO1031, SO3108, SO4576, SO4575, SO2264, SO2443, SO2440, SO2441, SO1531, SO2442, SO3464, SO1633, SO4315, SO3728, SO4314, SO0435